Organism: Rattus norvegicus
Source: CORUM
Cell line: rat brain
Purification: mass spectrometry studies of complexes
Reference: PMID 16504945

Subunits (2):
- Dlg1 (discs large MAGUK scaffold protein 1): Disks large homolog 1
- Kcna1 (potassium voltage-gated channel subfamily A member 1): Potassium voltage-gated channel subfamily A member 1

Complex: Dlg1-Kcna1 complex
Proteomic analysis of rat brain Kv1.1 channels by affinity purification and nano-LC mass spectrometry showed that the Kv1.1 protein is assembled into complexes with a variety of molecules. SAP97, one of these proteins, was purified with Kv1.1 from CNS plasma membranes and identified by nano-LC mass spectrometry.
Synonyms: SAP97-Kv1.1 complex
Functions: plasma membrane; potassium channel complex
